Pathway for biosynthesizing astaxanthin
Metabolic Engineering of Escherichia coli for Producing Astaxanthin as the Predominant Carotenoid. Qian Lu, et al. Mar Drugs. 2017 Oct;15(10):296. PMC5666404, F1

Pathway for biosynthesizing astaxanthin. DMAPP: Dimethylallyl diphosphate; GPP: Geranyl pyrophosphate; FPP: Farnesyl pyrophosphate; GGPP: Geranylgeranyl pyrophosphate; ispA: FPP synthase gene; crtE: GGPP synthase gene; crtB: Phytoene synthase gene; crtI: Carotene desaturase gene; crtY: Lycopene β-cyclase gene; crtZ: β-carotene hydroxylase gene; crtW: β-carotene ketolase gene.
